3-Oxo-Delta-4-Steroids (cpd22048) in ModelSEED biochemistry

formula C19H27OR, charge 0; SMILES *C1CCC2C3CC=C4CC(=O)CCC4(C)C3CCC12C

Synonyms: 3-oxo Delta(4)-steroid; 3-oxo Delta(4)-steroids; 3-oxo-Delta(4) steroids; a 3-oxo-Delta(4)-steroid; a 3-oxo-delta4-steroid

MetaCyc 3-Oxo-Delta-4-Steroids; ChEBI 47909

Formed in:
- 3-Oxo-5-Alpha-Steroids + Acceptor <=> 3-Oxo-Delta-4-Steroids + Donor-H2 (rxn17238, EC 1.3.99.5)
- 3-Oxo-5-Beta-Steroids + Acceptor <=> 3-Oxo-Delta-4-Steroids + Donor-H2 (rxn17768, EC 1.3.99.6)
- 3-oxo-D5-steroids <=> 3-Oxo-Delta-4-Steroids (rxn27218, EC 5.3.3.1)
- NADP + 3-Oxo-5-Alpha-Steroids <=> NADPH + H+ + 3-Oxo-Delta-4-Steroids (rxn45938)
- 3-Oxo-5-Alpha-Steroids + Sulfur-Acceptors <=> 2 H+ + 3-Oxo-Delta-4-Steroids + Donor-H2 (rxn48861)
- 3-Oxo-5-Beta-Steroids + Sulfur-Acceptors <=> 2 H+ + 3-Oxo-Delta-4-Steroids + Donor-H2 (rxn49602)
- NADP + 3-Oxo-5-Beta-Steroids <=> NADPH + H+ + 3-Oxo-Delta-4-Steroids (rxn53697)
Consumed in:
- 3-Oxo-Delta-4-Steroids + Sulfur-Acceptors <=> 2 H+ + Donor-H2 + a 3-oxo-Delta(1,4)-steroid (rxn53428)